# integrin alpha 9
KEGG ortholog K06585
Symbol: ITGA9

## Pathways
* PI3K-Akt signaling pathway (map04151)
* Focal adhesion (map04510)
* ECM-receptor interaction (map04512)
* Cell adhesion molecules (map04514)
* Integrin signaling (map04518)
* Regulation of actin cytoskeleton (map04810)
* Cytoskeleton in muscle cells (map04820)
* Human papillomavirus infection (map05165)
* Hypertrophic cardiomyopathy (map05410)
* Arrhythmogenic right ventricular cardiomyopathy (map05412)
* Dilated cardiomyopathy (map05414)

## Functional classification
* KEGG Orthology (KO) > Brite Hierarchies > Protein families: signaling and cellular processes > Cell adhesion molecules
* Cell adhesion molecules > Integrins > Integrin alpha subunits

## Genes in model organisms
* Homo sapiens (human): ITGA9
* Mus musculus (house mouse): Itga9
* Rattus norvegicus (rat): Itga9
* Danio rerio (zebrafish): itga9

## References
* Hibi K et al. Aberrant upregulation of a novel integrin alpha subunit gene at 3p21.3 in small cell lung cancer. Oncogene 9:611-9 (1994) PMID:8290272
* Schreiber TD et al. The integrin alpha9beta1 on hematopoietic stem and progenitor cells: involvement in cell adhesion, proliferation and differentiation. Haematologica 94:1493-501 (2009) doi:10.3324/haematol.2009.006072
